Ahr-Aip-Hsp90 complex
Organism: Mus musculus
Source: CORUM 5.0

Subunits:
Ahr
Aip
Hsp90ab1